Relations of Homo sapiens HSP90AA2P in Comparative Toxicogenomics Database, through Pathway Commons

HSP90AA2P is affected by (-)-epigallocatechin 3-gallate [PMID 31195006]; Arsenic Trioxide [PMID 20458559]; FR900359 [PMID 37730182]; caffeine [PMID 31195006]; coumarin [PMID 35688186]; paracetamol [PMID 22230336]; paraquat [PMID 20883675]; silicon dioxide [PMID 34973136]; silver(1+) nitrate [PMID 22831968]; thiostrepton [PMID 22321511]; zinc dichloride [PMID 21540303].